# Aldoifosfamide
KEGG compound C16556

Properties
Formula: C7H15Cl2N2O3P
Exact mass: 276.0197
Mol weight: 277.08

Reactions
4-Hydroxyifosfamide <=> Aldoifosfamide (R08288)
Aldoifosfamide <=> Isophosphoramide mustard + Acrolein (R08289)
Aldoifosfamide <=> Alcoifosfamide (R08290)
Aldoifosfamide <=> Carboxyifosfamide (R08292)

Pathways
Drug metabolism - cytochrome P450 (map00982)

Cross-references
CAS: 120144-70-9
PubChem: 51090885
ChEBI: 80563
J-GLOBAL: J468.180K
